# Mangostin
KEGG compound C10080

Properties
  Formula: C24H26O6
  Exact mass: 410.1729
  Mol weight: 410.46

Classification
  Lipids > PK  Polyketides > PK13 Aromatic polyketides > PK1306 Dibenzofurans, griseofulvins, dibenzopyrans and xanthones
  Phytochemical compounds > Polyketides > Pyrones > Xanthenes

Cross-references
  CAS: 6147-11-1
  PubChem: 12266
  ChEBI: 67547
  KNApSAcK: C00002963
  PDB-CCD: MKS[PDBj]
  NIKKAJI: J8.348H
